Curated chemical-gene interactions, Comparative Toxicogenomics Database
Organism: Mus musculus

The compound results in increased expression of mRNA:
- Bad, Cdkn1b, Cdkn2a, Cdkn2b, Ifng, Trp53 (PMID 21497159)
- Htr1a, Htr2a, Htr2b, Htr2c, Slc6a4, Tph1 (PMID 21083617)
- Gfap, Olig2, S100b (PMID 20857517)
- Il6, Nos2, Tnf (PMID 16413968)
- Adarb1, Grik2 (PMID 21320410)
- Bmal1, Clock (PMID 15994025)
- Fos, Fosb (PMID 18758753)
- Gal, Npy (PMID 20816900)
- Th, Tph2 (PMID 20374287)
- Vegfa, Vgf (PMID 21301813)
- Bdnf (PMID 15555640)
- Kcnk10 (PMID 23022515)
- Pla2g4a (PMID 19662385)
- Ppp1r1b (PMID 11880651)
- Slc17a7 (PMID 16111724)
- Ttr (PMID 17105902)

The compound results in decreased expression of mRNA:
- Cck, Cdk5, Gnb2, Jun, Nf1, Ptgds, Sqstm1 (PMID 17105902)
- Bcl2, Ccnb1, Ccnd3, Ccne1 (PMID 21497159)
- Nr4a2, Syp, Th, Tubb3 (PMID 20857517)
- Amelx, Enam, Mmp20 (PMID 21083617)
- Crh, Nr3c1 (PMID 20374287)
- Cry2, Per1 (PMID 15994025)
- Ifng, Il10 (PMID 32588356)
- Kcnk2 (PMID 23022515)

The compound affects the expression of mRNA:
- Cdx1, Hes7, Hoxc6, Meox1, Mixl1, Nanog, Nodal, Otx2, Pax3, Pou5f1, Sox2, Sp5, Spry2, T, Tbx6, Wnt3a (PMID 29893963)
- Cry1, Npas2, Per2 (PMID 15994025)
- Tph2 (PMID 17321503)

The compound results in increased expression of protein:
- Adarb1, Grik2 (PMID 21320410)
- Creb1, Mapk3 (PMID 19477151)
- Bdnf (PMID 21301813)
- Cd8a (PMID 21497159)
- Fosb (PMID 18758753)
- Gfap (PMID 20857517)
- Pla2g4a (PMID 19662385)
- Ppp1r1b (PMID 11880651)
- S100b (PMID 12960766)
- Slc17a7 (PMID 16111724)

The compound results in increased activity of protein:
- Casp3, Casp8, Casp9 (PMID 28482088)
- Htr2b (PMID 18758753)
- Rela (PMID 16413968)

The compound results in increased phosphorylation of protein:
- Mapk1, Mapk14, Mapk3 (PMID 16413968)
- Egfr (PMID 18758753)
- Ntrk2 (PMID 22396798)

The compound results in decreased activity of protein:
- Kcnk10, Kcnk2 (PMID 23022515)
- Htr2a (PMID 19445393)
- Slc6a4 (PMID 19616025)

The compound results in decreased expression of protein:
- Bdnf, Ngfr (PMID 32588356)
- G6pc1 (PMID 33179799)

The compound results in decreased secretion of protein:
- Ccl2, Cxcl10 (PMID 21083617)

The compound affects the phosphorylation of protein:
- Gria1, Ppp1r1b (PMID 11880651)

The compound results in increased expression of mRNA alternative form:
- Htr2c (PMID 15659601)

The compound affects the expression of protein:
- Nr3c1 (PMID 24952232)

Interactions in context:
- the compound inhibits the reaction [TNFSF11 protein results in increased expression of ACP5 mRNA] (PMID 15312242)
- ADARB1 protein inhibits the reaction [the compound inhibits the reaction [Excitatory Amino Acid Agents results in increased phosphorylation of MAPK1 protein]] (PMID 21320410)
- ADARB1 protein inhibits the reaction [the compound inhibits the reaction [Excitatory Amino Acid Agents results in increased phosphorylation of MAPK3 protein]] (PMID 21320410)
- ADARB1 protein promotes the reaction [the compound results in increased expression of GRIK2 mRNA] (PMID 21320410)
- ADARB1 protein promotes the reaction [the compound results in increased expression of GRIK2 protein] (PMID 21320410)
- HTR2B protein promotes the reaction [the compound results in increased expression of ADARB1 mRNA] (PMID 21320410)
- HTR2B protein promotes the reaction [the compound results in increased expression of ADARB1 protein] (PMID 21320410)
- [the compound co-treated with Caffeine deficiency] results in increased expression of ADORA1 mRNA (PMID 29107002)
- the compound inhibits the reaction [NTRK2 protein binds to AP2A2 protein] (PMID 31631060)
- the compound inhibits the reaction [NTRK2 protein binds to AP2B1 protein] (PMID 31631060)
- the compound inhibits the reaction [NTRK2 protein binds to AP2M1 protein] (PMID 31631060)
- the compound inhibits the reaction [Corticosterone results in decreased expression of ARRB1 mRNA] (PMID 19477151)
- ARRB2 protein promotes the reaction [the compound results in increased expression of CREB1 protein] (PMID 19477151)
- ARRB2 protein promotes the reaction [the compound results in increased expression of MAPK3 protein] (PMID 19477151)
- ARRB2 protein results in increased susceptibility to the compound (PMID 19477151)
- the compound inhibits the reaction [Corticosterone results in decreased expression of ARRB2 mRNA] (PMID 19477151)
- the compound inhibits the reaction [Lipopolysaccharides results in increased expression of BAX protein] (PMID 36169195)
- the compound inhibits the reaction [Lipopolysaccharides results in decreased expression of BCL2 protein] (PMID 36169195)
- BDNF protein mutant form results in decreased susceptibility to the compound (PMID 22218094)
- BDNF protein results in increased susceptibility to the compound (PMID 22218094)
- the compound affects the reaction [sodium arsenate affects the expression of BDNF protein] (PMID 24952232)
- the compound affects the reaction [sodium arsenate affects the expression of CREB1 protein] (PMID 24952232)
- the compound results in decreased phosphorylation of and results in decreased activity of CREB1 protein (PMID 20122921)
- the compound inhibits the reaction [TNFSF11 protein results in increased expression of CTSK mRNA] (PMID 15312242)
- CYP2D22 protein results in increased metabolism of the compound (PMID 16595712)
- DBH protein promotes the reaction [the compound results in increased abundance of Serotonin] (PMID 15148402)
- DBH protein results in increased susceptibility to the compound (PMID 15148402)
- [the compound binds to and results in increased activity of HTR2C protein] which results in increased phosphorylation of and results in increased activity of EGFR protein (PMID 19662385)
- [[the compound binds to and results in increased activity of HTR2C protein] which results in increased phosphorylation of and results in increased activity of EGFR protein] which results in increased phosphorylation of and results in increased activity of MAPK1 protein (PMID 19662385)
- [[the compound binds to and results in increased activity of HTR2C protein] which results in increased phosphorylation of and results in increased activity of EGFR protein] which results in increased phosphorylation of and results in increased activity of MAPK3 protein (PMID 19662385)
- N-(2(R)-2-(hydroxamidocarbonylmethyl)-4-methylpentanoyl)-L-tryptophan methylamide inhibits the reaction [the compound results in increased phosphorylation of EGFR protein] (PMID 18758753)
- RTKI cpd inhibits the reaction [the compound results in increased phosphorylation of EGFR protein] (PMID 18758753)
- N-(1-methyl-5-indolyl)-N'-(3-methyl-5-isothiazolyl)urea inhibits the reaction [the compound results in increased expression of FOS mRNA] (PMID 18758753)
- RTKI cpd inhibits the reaction [the compound results in increased expression of FOS mRNA] (PMID 18758753)
- U 0126 inhibits the reaction [the compound results in increased expression of FOS mRNA] (PMID 18758753)
- U 0126 inhibits the reaction [the compound results in increased expression of FOS protein] (PMID 18758753)
- N-(1-methyl-5-indolyl)-N'-(3-methyl-5-isothiazolyl)urea inhibits the reaction [the compound results in increased expression of FOSB mRNA] (PMID 18758753)
- RTKI cpd inhibits the reaction [the compound results in increased expression of FOSB mRNA] (PMID 18758753)
- RTKI cpd inhibits the reaction [the compound results in increased expression of FOSB protein] (PMID 18758753)
- U 0126 inhibits the reaction [the compound results in increased expression of FOSB mRNA] (PMID 18758753)
- U 0126 inhibits the reaction [the compound results in increased expression of FOSB protein] (PMID 18758753)
- [the compound results in decreased expression of G6PC1 protein] which results in increased abundance of Acetyl Coenzyme A (PMID 33179799)
- [the compound results in decreased expression of G6PC1 protein] which results in increased abundance of Glucose-6-Phosphate (PMID 33179799)
- GFAP protein results in increased susceptibility to the compound (PMID 22113448)
- GLO1 protein results in increased susceptibility to the compound (PMID 22113448)
- the compound inhibits the reaction [Corticosterone results in decreased expression of GNAI2 mRNA] (PMID 19477151)
- PPP1R1B protein promotes the reaction [the compound affects the phosphorylation of GRIA1 protein] (PMID 11880651)
- HTR2B protein promotes the reaction [the compound results in increased expression of GRIK2 mRNA] (PMID 21320410)
- HTR2B protein promotes the reaction [the compound results in increased expression of GRIK2 protein] (PMID 21320410)
- the compound affects the reaction [sodium arsenate affects the expression of HDAC2 protein] (PMID 24952232)
- HDAC5 protein results in increased susceptibility to the compound (PMID 22113448)
- the compound inhibits the reaction [Lipopolysaccharides results in decreased expression of HMOX1 protein] (PMID 36169195)
- HTR2A protein affects the susceptibility to the compound (PMID 10773209)
- 1,2-bis(2-aminophenoxy)ethane N,N,N',N'-tetraacetic acid acetoxymethyl ester inhibits the reaction [[the compound results in increased activity of HTR2B protein] which results in increased phosphorylation of MAPK1 protein] (PMID 18758753)
- 1,2-bis(2-aminophenoxy)ethane N,N,N',N'-tetraacetic acid acetoxymethyl ester inhibits the reaction [[the compound results in increased activity of HTR2B protein] which results in increased phosphorylation of MAPK3 protein] (PMID 18758753)
- bisindolylmaleimide I inhibits the reaction [[the compound results in increased activity of HTR2B protein] which results in increased phosphorylation of MAPK1 protein] (PMID 18758753)
- bisindolylmaleimide I inhibits the reaction [[the compound results in increased activity of HTR2B protein] which results in increased phosphorylation of MAPK3 protein] (PMID 18758753)
- Calcium promotes the reaction [[the compound results in increased activity of HTR2B protein] which results in increased phosphorylation of MAPK1 protein] (PMID 18758753)
- Calcium promotes the reaction [[the compound results in increased activity of HTR2B protein] which results in increased phosphorylation of MAPK3 protein] (PMID 18758753)
- the compound binds to and results in increased activity of HTR2B protein (PMID 19662385)
- [the compound binds to and results in increased activity of HTR2B protein] which results in increased activity of MAPK1 protein (PMID 19662385)
- [[the compound binds to and results in increased activity of HTR2B protein] which results in increased activity of MAPK1 protein] which results in increased expression of PLA2G4A protein (PMID 19662385)
- [the compound binds to and results in increased activity of HTR2B protein] which results in increased activity of MAPK3 protein (PMID 19662385)
- [[the compound binds to and results in increased activity of HTR2B protein] which results in increased activity of MAPK3 protein] which results in increased expression of PLA2G4A protein (PMID 19662385)
- the compound promotes the reaction [mesulergine binds to HTR2B protein] (PMID 11930908)
- [the compound results in increased activity of HTR2B protein] which results in increased phosphorylation of MAPK1 protein (PMID 18758753)
- [the compound results in increased activity of HTR2B protein] which results in increased phosphorylation of MAPK3 protein (PMID 18758753)
- the compound results in increased expression of and results in increased activity of HTR2B protein (PMID 11930908)
- [the compound results in increased expression of and results in increased activity of HTR2B protein] which results in increased metabolism of Glycogen (PMID 11930908)
- HTR2B protein inhibits the reaction [the compound inhibits the reaction [Excitatory Amino Acid Agents results in increased phosphorylation of MAPK1 protein]] (PMID 21320410)
- HTR2B protein inhibits the reaction [the compound inhibits the reaction [Excitatory Amino Acid Agents results in increased phosphorylation of MAPK3 protein]] (PMID 21320410)
- N-(1-methyl-5-indolyl)-N'-(3-methyl-5-isothiazolyl)urea promotes the reaction [[the compound results in increased activity of HTR2B protein] which results in increased phosphorylation of MAPK1 protein] (PMID 18758753)
- N-(1-methyl-5-indolyl)-N'-(3-methyl-5-isothiazolyl)urea promotes the reaction [[the compound results in increased activity of HTR2B protein] which results in increased phosphorylation of MAPK3 protein] (PMID 18758753)
- N-(2(R)-2-(hydroxamidocarbonylmethyl)-4-methylpentanoyl)-L-tryptophan methylamide inhibits the reaction [[the compound results in increased activity of HTR2B protein] which results in increased phosphorylation of MAPK1 protein] (PMID 18758753)
- N-(2(R)-2-(hydroxamidocarbonylmethyl)-4-methylpentanoyl)-L-tryptophan methylamide inhibits the reaction [[the compound results in increased activity of HTR2B protein] which results in increased phosphorylation of MAPK3 protein] (PMID 18758753)
- RTKI cpd inhibits the reaction [[the compound results in increased activity of HTR2B protein] which results in increased phosphorylation of MAPK1 protein] (PMID 18758753)
- RTKI cpd inhibits the reaction [[the compound results in increased activity of HTR2B protein] which results in increased phosphorylation of MAPK3 protein] (PMID 18758753)
- the compound binds to and results in increased activity of HTR2C protein (PMID 19662385)
- the compound inhibits the reaction [Lipopolysaccharides results in increased expression of IL1B protein] (PMID 36169195)
- the compound inhibits the reaction [Lipopolysaccharides results in increased expression of IL6 mRNA] (PMID 21575647)
- the compound inhibits the reaction [Lipopolysaccharides results in increased expression of IL6 protein] (PMID 36169195)
- the compound inhibits the reaction [Lipopolysaccharides results in increased secretion of IL6 protein] (PMID 21575647)
- the compound inhibits the reaction [Lipopolysaccharides results in increased expression of ITGAM protein] (PMID 21575647)
- the compound inhibits the reaction [[KCNJ3 protein co-treated with KCNJ5 protein] results in increased transport of Potassium] (PMID 12684268)
- the compound inhibits the reaction [[KCNJ3 protein co-treated with KCNJ6 protein] results in increased transport of Potassium] (PMID 12684268)
- the compound inhibits the reaction [Methamphetamine results in decreased expression of KCNJ4 mRNA] (PMID 21886566)
- the compound inhibits the reaction [KCNJ6 protein results in increased transport of Potassium] (PMID 12684268)
- KCNK10 mRNA affects the susceptibility to the compound (PMID 23022515)
- [KCNK2 mRNA co-treated with KCNK10 mRNA] affects the susceptibility to the compound (PMID 23022515)
- KCNK2 mRNA affects the susceptibility to the compound (PMID 23022515)
- the compound inhibits the reaction [Excitatory Amino Acid Agents results in increased phosphorylation of MAPK1 protein] (PMID 21320410)
- the compound inhibits the reaction [Excitatory Amino Acid Agents results in increased phosphorylation of MAPK3 protein] (PMID 21320410)
- the compound inhibits the reaction [TNFSF11 protein results in increased expression of MMP9 mRNA] (PMID 15312242)
- the compound inhibits the reaction [Lipopolysaccharides results in decreased expression of NFE2L2 protein] (PMID 36169195)
- the compound inhibits the reaction [Lipopolysaccharides results in increased degradation of NFKBIA protein] (PMID 21575647)
- NGFR protein results in increased susceptibility to the compound (PMID 19621217)
- the compound analog inhibits the reaction [Lipopolysaccharides results in increased expression of NOS2 mRNA] (PMID 21467642)
- the compound analog inhibits the reaction [[Lipopolysaccharides results in increased expression of NOS2 protein] which results in increased chemical synthesis of Nitric Oxide] (PMID 21467642)
- the compound inhibits the reaction [Lipopolysaccharides results in increased expression of NOS2 mRNA] (PMID 21575647)
- the compound inhibits the reaction [Lipopolysaccharides results in increased expression of NOS2 protein] (PMID 21575647)
- the compound affects the reaction [sodium arsenate affects the expression of NR3C1 protein] (PMID 24952232)
- the compound promotes the reaction [Dexamethasone results in increased activity of NR3C1 protein] (PMID 12871829)
- the compound promotes the reaction [Hydrocortisone results in increased activity of NR3C1 protein] (PMID 12871829)
- NR3C1 protein affects the susceptibility to the compound (PMID 11226678)
- the compound results in increased phosphorylation of and results in increased activity of NTRK2 protein (PMID 21666748)
- the compound inhibits the reaction [Methamphetamine results in decreased expression of OPRM1 mRNA] (PMID 21886566)
- the compound inhibits the reaction [Methamphetamine results in decreased expression of OPRM1 protein] (PMID 21886566)
- N-(1-methyl-5-indolyl)-N'-(3-methyl-5-isothiazolyl)urea inhibits the reaction [the compound results in increased expression of PLA2G4A mRNA] (PMID 19662385)
- N-(1-methyl-5-indolyl)-N'-(3-methyl-5-isothiazolyl)urea inhibits the reaction [the compound results in increased expression of PLA2G4A protein] (PMID 19662385)
- N-(2(R)-2-(hydroxamidocarbonylmethyl)-4-methylpentanoyl)-L-tryptophan methylamide inhibits the reaction [the compound results in increased expression of PLA2G4A mRNA] (PMID 19662385)
- N-(2(R)-2-(hydroxamidocarbonylmethyl)-4-methylpentanoyl)-L-tryptophan methylamide inhibits the reaction [the compound results in increased expression of PLA2G4A protein] (PMID 19662385)
- RTKI cpd inhibits the reaction [the compound results in increased expression of PLA2G4A mRNA] (PMID 19662385)
- RTKI cpd inhibits the reaction [the compound results in increased expression of PLA2G4A protein] (PMID 19662385)
- U 0126 inhibits the reaction [the compound results in increased expression of PLA2G4A mRNA] (PMID 19662385)
- U 0126 inhibits the reaction [the compound results in increased expression of PLA2G4A protein] (PMID 19662385)
- PPP1R1B protein results in increased susceptibility to the compound (PMID 11880651)
- the compound inhibits the reaction [Lipopolysaccharides affects the localization of RELA protein] (PMID 21575647)
- the compound inhibits the reaction [Lipopolysaccharides results in increased phosphorylation of RELA protein] (PMID 21575647)
- S100B protein results in increased susceptibility to the compound (PMID 22113448)
- [the compound co-treated with Caffeine] results in decreased expression of SLC6A15 mRNA (PMID 29107002)
- SLC6A3 mutant form affects the reaction [the compound affects the abundance of Dopamine] (PMID 14691264)
- SLC6A3 protein affects the susceptibility to the compound (PMID 11797063)
- the compound results in decreased expression of and results in decreased activity of SMPD1 protein (PMID 23770692)
- [the compound results in decreased expression of and results in decreased activity of SMPD1 protein] which results in decreased abundance of Ceramides (PMID 23770692)
- SMPD1 protein results in increased susceptibility to the compound (PMID 23770692)
- the compound inhibits the reaction [Lipopolysaccharides results in increased expression of TNF mRNA] (PMID 21575647)
- the compound inhibits the reaction [Lipopolysaccharides results in increased expression of TNF protein] (PMID 36169195)
- the compound inhibits the reaction [Lipopolysaccharides results in increased secretion of TNF protein] (PMID 21575647)

Effects on cell and tissue processes:
- the compound inhibits the reaction [ASAH1 protein affects cell death], in Hippocampus (PMID 23770692)
- the compound inhibits the reaction [sodium arsenate results in decreased cell population proliferation], in Hippocampus, Dentate Gyrus, Neurons (PMID 24952232)
- the compound results in decreased cell population proliferation, in Skin, Cell Line, Tumor (PMID 14567288)
- Chir 99021 inhibits the reaction [the compound results in decreased embryonic morphogenesis], in Embryoid Bodies (PMID 29893963)
- the compound results in decreased embryonic morphogenesis, in Embryoid Bodies (PMID 29893963)
- the compound results in decreased insulin secretion, in Insulin-Secreting Cells, Cell Line (PMID 28482088)
- the compound results in decreased mitochondrial electron transport, NADH to ubiquinone, in Insulin-Secreting Cells, Cell Line, Mitochondria (PMID 28482088)
- the compound results in decreased mitochondrial electron transport, ubiquinol to cytochrome c, in Insulin-Secreting Cells, Cell Line, Mitochondria (PMID 28482088)
- the compound results in increased negative regulation of canonical Wnt signaling pathway, in Embryoid Bodies (PMID 29893963)
- the compound results in increased negative regulation of cell population proliferation, in Embryoid Bodies (PMID 29893963)
- the compound affects negative regulation of corticosterone secretion, in Serum (PMID 24125781)
- [the compound results in decreased response to psychosocial stress] which results in increased negative regulation of I-kappaB kinase/NF-kappaB signaling, in Prefrontal Cortex (PMID 26454213)
- the compound inhibits the reaction [ASAH1 protein affects neurogenesis], in Hippocampus (PMID 23770692)
- the compound inhibits the reaction [Corticosterone promotes the reaction [ASAH1 protein affects neurogenesis]], in Hippocampus (PMID 23770692)
- the compound inhibits the reaction [Corticosterone results in decreased neurogenesis], in Hippocampus (PMID 23770692)
- the compound inhibits the reaction [RV 538 results in decreased neurogenesis], in Hippocampus (PMID 23770692)
- the compound inhibits the reaction [SMPD1 protein results in decreased neurogenesis], in Hippocampus (PMID 23770692)
- the compound results in increased neurogenesis, in Hippocampus (PMID 23770692)
- SMPD1 protein affects the reaction [the compound inhibits the reaction [RV 538 results in decreased neurogenesis]], in Hippocampus (PMID 23770692)
- the compound inhibits the reaction [Corticosterone results in increased neuron death], in Hippocampus (PMID 23770692)
- the compound inhibits the reaction [SMPD1 protein results in increased neuron death], in Hippocampus (PMID 23770692)
- the compound results in decreased neuron death, in Hippocampus (PMID 23770692)
- the compound inhibits the reaction [sodium arsenate results in decreased neuron differentiation], in Hippocampus, Dentate Gyrus, Neurons (PMID 24952232)
- the compound inhibits the reaction [ASAH1 protein affects neuron maturation], in Hippocampus (PMID 23770692)
- the compound inhibits the reaction [Corticosterone promotes the reaction [ASAH1 protein affects neuron maturation]], in Hippocampus (PMID 23770692)
- the compound inhibits the reaction [Corticosterone results in decreased neuron maturation], in Hippocampus (PMID 23770692)
- the compound inhibits the reaction [RV 538 results in decreased neuron maturation], in Hippocampus (PMID 23770692)
- the compound inhibits the reaction [SMPD1 protein results in decreased neuron maturation], in Hippocampus (PMID 23770692)
- the compound results in increased neuron maturation, in Hippocampus (PMID 23770692)
- SMPD1 protein affects the reaction [the compound inhibits the reaction [RV 538 results in decreased neuron maturation]], in Hippocampus (PMID 23770692)
- [CYP2D22 protein results in increased oxidative demethylation] which results in decreased methylation of the compound (PMID 16595712)
- [the compound results in decreased response to psychosocial stress] which results in increased positive regulation of multicellular organism growth, in Body Regions (PMID 26454213)
- the compound results in increased positive regulation of sequestering of triglyceride, in Liver (PMID 33179799)
- [the compound results in decreased response to psychosocial stress] which results in increased psychomotor behavior (PMID 26454213)
- the compound affects regulation of cell differentiation, in Embryoid Bodies (PMID 29893963)
- the compound affects regulation of ERK1 and ERK2 cascade, in Prefrontal Cortex (PMID 24125781)
- the compound affects regulation of ERK1 and ERK2 cascade, in Hippocampus (PMID 24125781)
- [Caffeine results in increased response to antidepressant] which results in increased susceptibility to the compound (PMID 29107002)
- the compound results in decreased response to psychosocial stress (PMID 26454213)
- [the compound results in decreased response to psychosocial stress] which results in decreased expression of CASP1 protein modified form, in Prefrontal Cortex (PMID 26454213)
- [the compound results in decreased response to psychosocial stress] which results in decreased expression of IL1B mRNA, in Prefrontal Cortex (PMID 26454213)
- [the compound results in decreased response to psychosocial stress] which results in decreased expression of IL1B protein, in Prefrontal Cortex (PMID 26454213)
- [the compound results in decreased response to psychosocial stress] which results in decreased expression of IL6 mRNA, in Prefrontal Cortex (PMID 26454213)
- [the compound results in decreased response to psychosocial stress] which results in decreased expression of NLRP3 protein, in Prefrontal Cortex (PMID 26454213)
- [the compound results in decreased response to psychosocial stress] which results in decreased expression of PYCARD protein, in Prefrontal Cortex (PMID 26454213)
- [the compound results in decreased response to psychosocial stress] which results in decreased expression of TNF mRNA, in Prefrontal Cortex (PMID 26454213)
- the compound inhibits the reaction [sodium arsenate affects response to stress] (PMID 24952232)
- the compound promotes the reaction [Glutathione affects swimming behavior] (PMID 32707044)

Compound: Fluoxetine (MeSH D005473)
